Pathway: L-methionine biosynthesis via salvage pathway
Organism: Salmonella arizonae (strain ATCC BAA-731 / CDC346-86 / RSK2980)

Class: Amino-acid biosynthesis

Sub-pathway: S-methyl-5-thio-alpha-D-ribose 1-phosphate from S-methyl-5'-thioadenosine (hydrolase route)
Step 1 of 2: 5'-methylthioadenosine/S-adenosylhomocysteine nucleosidase, gene mtnN (SARI_02797), UniProt A9MPK2, EC 3.2.2.9
  S-adenosyl-L-homocysteine + H2O = S-(5-deoxy-D-ribos-5-yl)-L-homocysteine + adenine [RHEA:17805]
  S-methyl-5'-thioadenosine + H2O = 5-(methylsulfanyl)-D-ribose + adenine [RHEA:13617]
  5'-deoxyadenosine + H2O => 5-deoxy-D-ribose + adenine [RHEA:29859]
  Evidence for the pathway: by sequence model
